MIR329-1 (Homo sapiens): relations recorded in Comparative Toxicogenomics Database

MIR329-1 is affected by methylisothiazolinone [PMID 31629900].